Organism: Homo sapiens
Source: OmniPath curated transcription factor targets

Targets, with the resources that list them (3):
- ALG3 (ALG3 alpha-1,3- mannosyltransferase): KEGG
- NR4A2 (nuclear receptor subfamily 4 group A member 2): KEGG
- TAS1R3 (taste 1 receptor member 3): KEGG

Transcription factor: CPN2 (carboxypeptidase N subunit 2)
